SBML model, repository BiGCAT-UM/imd-pathway-curation: WP4705
Converted automatically from a diagram. The converter did not recognize some arrows, so a reaction below may stand for an inhibition or another kind of link.

Cytosolic DNA and RNA can lead to innate immune sensing via three paths. DNA is sensed by cGAS, which activates STING. RNA is sensed by MDA5 and RIG-I, which activates MAVS. An activation of STING or MAVS lead to phosphorylation of IFR3, which triggers innate immune responses.
This pathway was inspired by Chapter 14 of the 5th edition of the book of Blau (in press).
[-:-] Unknown node in line: Anchor [-:-] Unknown node in line: Anchor [LINE:id7e4e901f] Don't know how to merge interactions [TRANSCRIPTION_TRANSLATION:id28463d3b] Invalid interaction type. [STIMULATION:f413f] Invalid interaction type. [TRANSCRIPTION_TRANSLATION:idd45ff29e] Invalid interaction type. [STIMULATION:ba725] Invalid interaction type. [TRANSCRIPTION_TRANSLATION:fdacc] Invalid interaction type. [TRANSCRIPTION_TRANSLATION:df6a1] Invalid interaction type. [TRANSCRIPTION_TRANSLATION:id3b4d59a9] Invalid interaction type. [STIMULATION:idab62fb7b] Invalid interaction type. [LINE:id3d85da4c] Invalid interaction type. [TRANSCRIPTION_TRANSLATION:idc12ee2d5] Invalid interaction type. [STIMULATION:ida930645] Invalid interaction type. [TRANSCRIPTION_TRANSLATION:idbbf5b0dd] Invalid interaction type. [STIMULATION:idc52f8c77] Invalid interaction type. [TRANSCRIPTION_TRANSLATION:id658e2ed4] Invalid interaction type. [STIMULATION:a4121] Invalid interaction type. [STIMULATION:idc9dfed8a] Invalid interaction type. [STIMULATION:id31c220f4] Invalid interaction type. [MODIFICATION:ideda7de2a] Invalid interaction type. [TRANSCRIPTION_TRANSLATION:b7745] Invalid interaction type. [STIMULATION:id5dfa49c3] Invalid interaction type. [STIMULATION:idbc2596a0] Interaction edge is invalid (one end is not connected). [MODIFICATION:idd8486ba5] Invalid interaction type "MODIFICATION" as an output from reaction. [Label:cd31a] Label cannot be part of reaction. Tranforming to Unknown [Label:ede18] Label cannot be part of reaction. Tranforming to Unknown [:a9111] Rotation of objects is not supported. Rotation=2.330908323341914 [State:bb1df] structural state for Rna is not supported. [State:caf56] structural state for Rna is not supported. [State:e9f19] structural state for Rna is not supported. [State:fe70e] structural state for Rna is not supported. [State:bbbf1] structural state for Rna is not supported. [State:e5f33] structural state for Rna is not supported. [HeterodimerAssociationReaction:id61811f11] Reaction should contain at least 2 reactants. GraphId: id61811f11 [HeterodimerAssociationReaction:b6010] Reaction should contain at least 2 reactants. GraphId: b6010 [HeterodimerAssociationReaction:idaffa35d6] Reaction should contain at least 2 reactants. GraphId: idaffa35d6 [HeterodimerAssociationReaction:ida8bbcb3c] Reaction should contain at least 2 reactants. GraphId: ida8bbcb3c [HeterodimerAssociationReaction:d980b] Reaction should contain at least 2 reactants. GraphId: d980b [HeterodimerAssociationReaction:id71c25215] Reaction should contain at least 2 reactants. GraphId: id71c25215 [PositiveInfluenceReaction:ideda7de2a] Reaction should contain only one reactant and one product.

Compartments: Nucleus (size 1); Lysosome

"A lysosome is a membrane-bound cell organelle that contains digestive enzymes. Lysosomes are involved with various cell processes. They break down excess or worn-out cell parts." SOURCE: [https://www.genome.gov/genetics-glossary/Lysosome] (size 1); Ribonucleotide excision repair (size 1); default (size 1)

Species
- cDNA [Nucleus]: symbol species_0; initial 0. Single-stranded complementary DNA synthesized from an RNA template by the action of RNA-dependent DNA polymerase.
- ADAR [Nucleus]: symbol species_1; initial 0; UniProt P55265 ADAR. Catalyzes the hydrolytic deamination of adenosine to inosine in double-stranded RNA (dsRNA) referred to as A-to-I RNA editing
- DNA [Ribonucleotide excision repair]: symbol species_2; initial 0
- DNA sensing pathway led by cGAS [Nucleus]: symbol species_3; initial 0
- IFNB [default]: symbol species_4; initial 0; Ensembl ENSG00000171855
- rRNA [Lysosome

"A lysosome is a membrane-bound cell organelle that contains digestive enzymes. Lysosomes are involved with various cell processes. They break down excess or worn-out cell parts." SOURCE: [https://www.genome.gov/genetics-glossary/Lysosome]]: symbol species_5; initial 0
- Type II signalling [default]: symbol species_6; initial 0
- Inosine [Nucleus]: symbol species_7; initial 0; CHEBI:82852
- RNase L [Nucleus]: symbol species_8; initial 0; UniProt Q05823 RNASEL
- dNTP 
pools [Ribonucleotide excision repair]: symbol species_9; initial 0; CHEBI:61560
- e20a5 [Nucleus]: symbol species_10; initial 0
- Retroelement [Ribonucleotide excision repair]: symbol species_11; initial 0
- Adenosine [Nucleus]: symbol species_12; initial 0; CHEBI:74411
- TREX1 [Ribonucleotide excision repair]: symbol species_13; initial 0; UniProt Q9NSU2 TREX1. Cytosolic deoxyribonuclease anchored in the outer nuclear membrane. A lack of TREX1 causes DNA accumulation, both within the nucleus and the cytosol.
- RNase T2 [Lysosome

"A lysosome is a membrane-bound cell organelle that contains digestive enzymes. Lysosomes are involved with various cell processes. They break down excess or worn-out cell parts." SOURCE: [https://www.genome.gov/genetics-glossary/Lysosome]]: symbol species_14; initial 0; UniProt O00584 RNASET2
- Type I signalling [default]: symbol species_15; initial 0
- dsDNA [Nucleus]: symbol species_16; initial 0
- DNA
replication [Ribonucleotide excision repair]: symbol species_17; initial 0
- dsRNA [Nucleus]: symbol species_18; initial 0
- d5dc8 [Nucleus]: symbol species_19; initial 0
- ISGs [default]: symbol species_20; initial 0; InterPro IPR000471. interferon-responsive genes
- SAMHD1 [Ribonucleotide excision repair]: symbol species_21; initial 0; UniProt Q9Y3Z3 SAMHD1
- short
dsRNA
fragments [Nucleus]: symbol species_22; initial 0
- mRNA [Ribonucleotide excision repair]: symbol species_23; initial 0
- STING [Nucleus]: symbol species_24; initial 0; UniProt Q86WV6 STING1
- SAMHD1 [Nucleus]: symbol species_25; initial 0; UniProt Q9Y3Z3 SAMHD1. SAMHD1 has also ribonuclease activity, suggesting that a loss of SAMHD1 may lead to RNA accumulation.
- UV light [default]: symbol species_26; initial 0
- RNase H2
subunit A [default]: symbol species_27; initial 0; UniProt O75792 RNASEH2A. Catalytic subunit
- RNase H2
subunit B [default]: symbol species_28; initial 0; UniProt Q5TBB1 RNASEH2B. Noncatalytic subunit
- Nucleotide
excision 
repair [Ribonucleotide excision repair]: symbol species_29; initial 0. The presence of ribonucleotides in genomic DNA enhances photodimerization of adjacent pyrimidines, which are repaired by nucleotide excision repair
- d60b6 [Ribonucleotide excision repair]: symbol species_30; initial 0
- IRF3 [Nucleus]: symbol species_31; initial 0; UniProt Q14653 IRF3
- ssDNA [Ribonucleotide excision repair]: symbol species_32; initial 0. single-stranded DNA
- DDX58 [Nucleus]: symbol species_33; initial 0; Ensembl ENSG00000107201
- RNA 
degradation [Nucleus]: symbol species_34; initial 0
- ssDNA [Nucleus]: symbol species_35; initial 0. single-stranded DNA
- IFIH1 [Nucleus]: symbol species_36; initial 0; Ensembl ENSG00000115267
- OAS1 [Nucleus]: symbol species_37; initial 0; UniProt P00973 OAS1
- RNA sensing pathways led by MDA5 and RIG-I [Nucleus]: symbol species_38; initial 0
- cGAS [Nucleus]: symbol species_39; initial 0; UniProt Q8N884 CGAS. DNA sensor
- dN [Ribonucleotide excision repair]: symbol species_40; initial 0; CHEBI:18274
- IRF3 [Nucleus]: symbol species_41; initial 0; UniProt Q14653 IRF3
- TMEM173 [Nucleus]: symbol species_42; initial 0; Ensembl ENSG00000184584. cGAS which signals via STING (encoded by TMEM173)
- MDA5 [Nucleus]: symbol species_43; initial 0; UniProt Q9BYX4 IFIH1. Cytosolic RNA sensor Activating mutations in RIG-I and MDA5 increase receptor affinity resulting in constitutive type I IFN signaling.
- MAVS [Nucleus]: symbol species_44; initial 0; UniProt Q7Z434 MAVS. mitochondrial antiviral signaling (MAVS)
- RNase H2
subunit C [default]: symbol species_45; initial 0; UniProt Q8TDP1 RNASEH2C. Noncatalytic subunit
- RIG-I [Nucleus]: symbol species_46; initial 0; UniProt O95786 RIGI. cytosolic RNA sensor Activating mutations in RIG-I and MDA5 increase receptor affinity resulting in constitutive type I IFN signaling.

Reactions
1. f413f: dsRNA [Nucleus] => MDA5 [Nucleus]
2. id71c25215: short
dsRNA
fragments [Nucleus] => RIG-I [Nucleus]
   short RNA fragments that act as ligand for RIG-I
3. df6a1 (biochemical reaction): DNA [Ribonucleotide excision repair] => ssDNA [Ribonucleotide excision repair]
   catalyst: d60b6 [Ribonucleotide excision repair]
4. id31c220f4: dNTP 
pools [Ribonucleotide excision repair] => DNA
replication [Ribonucleotide excision repair]
5. b7745 (biochemical reaction): mRNA [Ribonucleotide excision repair] => cDNA [Nucleus]
   Reverse transcribed
6. id61811f11: TREX1 [Ribonucleotide excision repair] => ssDNA [Nucleus]
   Binds ssDNA and degrades ssDNA derived from DNA repair
7. idd45ff29e (biochemical reaction): DDX58 [Nucleus] => RIG-I [Nucleus]
8. ideda7de2a: IRF3 [Nucleus] (species_41) => IRF3 [Nucleus] (species_31)
   stimulators: MAVS [Nucleus], STING [Nucleus]
   Phosphorylation of the transcription factor interferon regulatory factor 3 (IRF3)
9. ba725: ssDNA [Nucleus] => cGAS [Nucleus]
   Within the cytosol, ssDNA metabolites with stem loops or dsDNA are sensed by the DNA sensor cGAS
10. ida930645: RIG-I [Nucleus] => MAVS [Nucleus]
   Both RNA sensors, MDA5 and RIG-I signal via mitochondrial antiviral signaling (MAVS) to activate type I IFN
11. id3b4d59a9 (biochemical reaction): Retroelement [Ribonucleotide excision repair] => mRNA [Ribonucleotide excision repair]
   Transcription
12. id997e3eb9 (biochemical reaction): dsRNA [Nucleus] => dsRNA [Nucleus]
   catalyst: ADAR [Nucleus]
   rhea 10121
   ADAR modifies dsRNA through deamination of adenosine to inosine
13. idbbf5b0dd (biochemical reaction): cDNA [Nucleus] => dsDNA [Nucleus]
14. idc9dfed8a: dsRNA [Nucleus] => MDA5 [Nucleus]
15. idaffa35d6: Inosine [Nucleus] => dsRNA [Nucleus]
16. idf290c8fa (biochemical reaction): dNTP 
pools [Ribonucleotide excision repair] => dN [Ribonucleotide excision repair]
   catalyst: SAMHD1 [Ribonucleotide excision repair]
   rhea 46149
   SAMHD1 degrades deoxynucleoside triphosphates (dNTP)
17. idddca2baf: SAMHD1 [Nucleus] => dsRNA [Nucleus]
18. d980b: TREX1 [Ribonucleotide excision repair] => cDNA [Nucleus]
   Binds ssDNA and degrades cDNA from reverse transcription of endogenous retroelements
19. ida8bbcb3c: Adenosine [Nucleus] => dsRNA [Nucleus]
20. id3d85da4c: ssDNA [Ribonucleotide excision repair] <=> ssDNA [Nucleus]
21. idc52f8c77: cGAS [Nucleus] => STING [Nucleus]
22. id756b9ec7 (catalysis): ISGs [default] => d5dc8 [Nucleus]
23. idc12ee2d5 (biochemical reaction): IFIH1 [Nucleus] => MDA5 [Nucleus]
24. idab62fb7b: dsDNA [Nucleus] => cGAS [Nucleus]
   Within the cytosol, ssDNA metabolites with stem loops or dsDNA are sensed by the DNA sensor cGAS
25. b6010: OAS1 [Nucleus] => dsRNA [Nucleus] + RNase L [Nucleus]
   Upon binding to dsRNA, OAS1 synthesizes 2′–5′-linked oligoadenylates using ATP as substrate, which in turn activate RNase L
26. fdacc (biochemical reaction): DNA [Ribonucleotide excision repair] => ssDNA [Ribonucleotide excision repair]
27. id5dfa49c3: IRF3 [Nucleus] (species_31) => e20a5 [Nucleus]
   activates expression of the IFNB gene and numerous interferon-responsive genes (ISG).
28. a4121: MDA5 [Nucleus] => MAVS [Nucleus]
   Both RNA sensors, MDA5 and RIG-I signal via mitochondrial antiviral signaling (MAVS) to activate type I IFN
29. id7e04d7bc: RNase T2 [Lysosome

"A lysosome is a membrane-bound cell organelle that contains digestive enzymes. Lysosomes are involved with various cell processes. They break down excess or worn-out cell parts." SOURCE: [https://www.genome.gov/genetics-glossary/Lysosome]] => rRNA [Lysosome

"A lysosome is a membrane-bound cell organelle that contains digestive enzymes. Lysosomes are involved with various cell processes. They break down excess or worn-out cell parts." SOURCE: [https://www.genome.gov/genetics-glossary/Lysosome]]
   RNase T2 degrades ribosomal RNA in lysosomes. A lack of RNase T2 causes RNA accumulation which may activate RNA sensors.
30. idda676a23 (biochemical reaction): RNase L [Nucleus] => RNA 
degradation [Nucleus]
   Activation of RNase L leads to RNA degradation
31. id658e2ed4 (biochemical reaction): DNA [Ribonucleotide excision repair] => ssDNA [Ribonucleotide excision repair]
32. id28463d3b (biochemical reaction): TMEM173 [Nucleus] => STING [Nucleus]
33. idbd3bcc46 (biochemical reaction): dNTP 
pools [Ribonucleotide excision repair] => DNA [Ribonucleotide excision repair]
34. ed0de (biochemical reaction): RNase L [Nucleus] => short
dsRNA
fragments [Nucleus]
   Activation of RNase L leads to formation of short RNA fragments that act as ligand for RIG-I